Members of one enzyme class:

- hexokinase. a D-hexose + ATP = a D-hexose 6-phosphate + ADP + H(+)
- glucokinase. D-glucose + ATP = D-glucose 6-phosphate + ADP + H(+)
- ketohexokinase. beta-D-fructose + ATP = beta-D-fructose 1-phosphate + ADP + H(+)
- fructokinase. D-fructose + ATP = D-fructose 6-phosphate + ADP + H(+)
- rhamnulokinase. L-rhamnulose + ATP = L-rhamnulose 1-phosphate + ADP + H(+)
- galactokinase. alpha-D-galactose + ATP = alpha-D-galactose 1-phosphate + ADP + H(+)
- mannokinase. D-mannose + ATP = D-mannose 6-phosphate + ADP + H(+)
- glucosamine kinase. D-glucosamine + ATP = D-glucosamine 6-phosphate + ADP + H(+)
- Deleted entry
- phosphoglucokinase. alpha-D-glucose 1-phosphate + ATP = alpha-D-glucose 1,6-bisphosphate + ADP + H(+)
- 6-phosphofructokinase. beta-D-fructose 6-phosphate + ATP = beta-D-fructose 1,6-bisphosphate + ADP + H(+)
- gluconokinase. D-gluconate + ATP = 6-phospho-D-gluconate + ADP + H(+)
- dehydrogluconokinase. 2-dehydro-D-gluconate + ATP = 6-phospho-2-dehydro-D-gluconate + ADP + H(+)
- sedoheptulokinase. sedoheptulose + ATP = D-sedoheptulose 7-phosphate + ADP + H(+)
- ribokinase. D-ribose + ATP = D-ribose 5-phosphate + ADP + H(+)
- ribulokinase. (1) L-ribulose + ATP = L-ribulose 5-phosphate + ADP + H(+). (2) D-ribulose + ATP = D-ribulose 5-phosphate + ADP + H(+)
- xylulokinase. D-xylulose + ATP = D-xylulose 5-phosphate + ADP + H(+)
- phosphoribokinase. D-ribose 5-phosphate + ATP = alpha-D-ribose 1,5-bisphosphate + ADP + H(+)
- phosphoribulokinase. D-ribulose 5-phosphate + ATP = D-ribulose 1,5-bisphosphate + ADP + H(+)
- adenosine kinase. adenosine + ATP = AMP + ADP + H(+)
- thymidine kinase. thymidine + ATP = dTMP + ADP + H(+)
- ribosylnicotinamide kinase. beta-nicotinamide D-riboside + ATP = beta-nicotinamide D-ribonucleotide + ADP + H(+)
- NAD(+) kinase. NAD(+) + ATP = ADP + NADP(+) + H(+)
- dephospho-CoA kinase. 3'-dephospho-CoA + ATP = ADP + CoA + H(+)
- adenylyl-sulfate kinase. adenosine 5'-phosphosulfate + ATP = 3'-phosphoadenylyl sulfate + ADP + H(+)
- riboflavin kinase. riboflavin + ATP = FMN + ADP + H(+)
- erythritol kinase (D-erythritol 4-phosphate-forming). erythritol + ATP = D-erythritol 4-phosphate + ADP + H(+)
- triokinase. D-glyceraldehyde + ATP = D-glyceraldehyde 3-phosphate + ADP + H(+)
- glycerone kinase. dihydroxyacetone + ATP = dihydroxyacetone phosphate + ADP + H(+)
- glycerol kinase. glycerol + ATP = sn-glycerol 3-phosphate + ADP + H(+)
- glycerate 3-kinase. (R)-glycerate + ATP = (2R)-3-phosphoglycerate + ADP + H(+)
- choline kinase. choline + ATP = phosphocholine + ADP + H(+)
- pantothenate kinase. (R)-pantothenate + ATP = (R)-4'-phosphopantothenate + ADP + H(+)
- pantetheine kinase. (R)-pantetheine + ATP = (R)-4'-phosphopantetheine + ADP + H(+)
- pyridoxal kinase. pyridoxal + ATP = pyridoxal 5'-phosphate + ADP + H(+)
- mevalonate kinase. (R)-mevalonate + ATP = (R)-5-phosphomevalonate + ADP + H(+)
- Transferred entry: 2.7.11.1 (non-specific serine/threonine protein kinase), 2.7.11.8 (Fas-activated serine/threonine kinase), 2.7.11.9 ([Goodpasture-antigen-binding protein] kinase), 2.7.11.10 (IkappaB kinase), 2.7.11.11 (cAMP-dependent protein kinase), 2.7.11.12 (cGMP-dependent protein kinase), 2.7.11.13 (protein kinase C), 2.7.11.21 (polo kinase), 2.7.11.22 (cyclin-dependent kinase), 2.7.11.24 (mitogen-activated protein kinase), 2.7.11.25 (mitogen-activated protein kinase kinase kinase), 2.7.11.30 (receptor protein serine/threonine kinase) and 2.7.12.1 (dual-specificity kinase)
- Transferred entry: 2.7.11.19 (phosphorylase kinase)
- homoserine kinase. L-homoserine + ATP = O-phospho-L-homoserine + ADP + H(+)
- pyruvate kinase. pyruvate + ATP = phosphoenolpyruvate + ADP + H(+)
- glucose-1-phosphate phosphodismutase. 2 D-glucopyranose 1-phosphate = D-glucose 1,6-bisphosphate + D-glucose
- riboflavin phosphotransferase. riboflavin + alpha-D-glucose 1-phosphate = FMN + D-glucose
- glucuronokinase. D-glucuronate + ATP = 1-phospho-alpha-D-glucuronate + ADP + H(+)
- galacturonokinase. D-galacturonate + ATP = 1-phospho-alpha-D-galacturonate + ADP + H(+)
- 2-dehydro-3-deoxygluconokinase. 2-dehydro-3-deoxy-D-gluconate + ATP = 2-dehydro-3-deoxy-6-phospho-D-gluconate + ADP + H(+)
- L-arabinokinase. L-arabinose + ATP = beta-L-arabinose 1-phosphate + ADP + H(+)
- D-ribulokinase. D-ribulose + ATP = D-ribulose 5-phosphate + ADP + H(+)
- uridine/cytidine kinase. (1) uridine + ATP = UMP + ADP + H(+). (2) cytidine + ATP = CMP + ADP + H(+)
- hydroxymethylpyrimidine kinase. 4-amino-5-hydroxymethyl-2-methylpyrimidine + ATP = 4-amino-2-methyl-5-(phosphooxymethyl)pyrimidine + ADP + H(+)
- hydroxyethylthiazole kinase. 5-(2-hydroxyethyl)-4-methylthiazole + ATP = 4-methyl-5-(2-phosphooxyethyl)-thiazole + ADP + H(+)
- L-fuculokinase. L-fuculose + ATP = L-fuculose 1-phosphate + ADP + H(+)
- fucokinase. beta-L-fucose + ATP = beta-L-fucose 1-phosphate + ADP + H(+)
- L-xylulokinase. L-xylulose + ATP = L-xylulose 5-phosphate + ADP + H(+)
- D-arabinokinase. D-arabinose + ATP = D-arabinose 5-phosphate + ADP + H(+)
- allose kinase. D-allose + ATP = D-allose 6-phosphate + ADP + H(+)
- 1-phosphofructokinase. beta-D-fructose 1-phosphate + ATP = beta-D-fructose 1,6-bisphosphate + ADP + H(+)
- Deleted entry
- 2-dehydro-3-deoxygalactonokinase. 2-dehydro-3-deoxy-D-galactonate + ATP = 2-dehydro-3-deoxy-6-phospho-D-galactonate + ADP + H(+)
- N-acetylglucosamine kinase. N-acetyl-D-glucosamine + ATP = N-acetyl-D-glucosamine 6-phosphate + ADP + H(+)
- N-acylmannosamine kinase. an N-acyl-D-mannosamine + ATP = an N-acyl-D-mannosamine 6-phosphate + ADP + H(+)
- acyl-phosphate--hexose phosphotransferase. a D-hexose + an acyl phosphate = a D-hexose phosphate + a carboxylate + H(+)
- phosphoramidate--hexose phosphotransferase. phosphoramidate + a D-hexose + H(+) = alpha-D-hexose 1-phosphate + NH4(+)
- polyphosphate--glucose phosphotransferase. [phosphate](n) + D-glucose = [phosphate](n-1) + D-glucose 6-phosphate + H(+)
- inositol 3-kinase. myo-inositol + ATP = 1D-myo-inositol 3-phosphate + ADP + H(+)
- scyllo-inosamine 4-kinase. 1-amino-1-deoxy-scyllo-inositol + ATP = 1-amino-1-deoxy-scyllo-inositol 4-phosphate + ADP + H(+)
- undecaprenol kinase. di-trans,octa-cis-undecaprenol + ATP = di-trans,octa-cis-undecaprenyl phosphate + ADP + H(+)
- 1-phosphatidylinositol 4-kinase. a 1,2-diacyl-sn-glycero-3-phospho-(1D-myo-inositol) + ATP = a 1,2-diacyl-sn-glycero-3-phospho-(1D-myo-inositol 4-phosphate) + ADP + H(+)
- 1-phosphatidylinositol-4-phosphate 5-kinase. a 1,2-diacyl-sn-glycero-3-phospho-(1D-myo-inositol 4-phosphate) + ATP = a 1,2-diacyl-sn-glycero-3-phospho-(1D-myo-inositol-4,5-bisphosphate) + ADP + H(+)
- Transferred entry: 2.7.1.191 (protein-N(pi)-phosphohistidine--D-mannose phosphotransferase), 2.7.1.192 (protein-N(pi)-phosphohistidine--N-acetylmuramate phosphotransferase), 2.7.1.193 (protein-N(pi)-phosphohistidine--N-acetyl-D-glucosamine phosphotransferase), 2.7.1.194 (protein-N(pi)-phosphohistidine--L-ascorbate phosphotransferase), 2.7.1.195 (protein-N(pi)-phosphohistidine--2-O-alpha-mannosyl-D-glycerate phosphotransferase), 2.7.1.196 (protein-N(pi)-phosphohistidine--N,N'-diacetylchitobiose phosphotransferase), 2.7.1.197 (protein-N(pi)-phosphohistidine--D-mannitol phosphotransferase), 2.7.1.198 (protein-N(pi)-phosphohistidine--D-sorbitol phosphotransferase), 2.7.1.199 (protein-N(pi)-phosphohistidine--D-glucose phosphotransferase), 2.7.1.200 (protein-N(pi)-phosphohistidine--galactitol phosphotransferase), 2.7.1.201 (protein-N(pi)-phosphohistidine--trehalose phosphotransferase), 2.7.1.202 (protein-N(pi)-phosphohistidine--D-fructose phosphotransferase), 2.7.1.203 (protein-N(pi)-phosphohistidine--D-glucosaminate phosphotransferase), 2.7.1.204 (protein-N(pi)-phosphohistidine--D-galactose phosphotransferase), 2.7.1.205 (protein-N(pi)-phosphohistidine--D-cellobiose phosphotransferase), 2.7.1.206 (protein-N(pi)-phosphohistidine--L-sorbose phosphotransferase), 2.7.1.207 (protein-N(pi)-phosphohistidine--lactose phosphotransferase) and 2.7.1.208 (protein-N(pi)-phosphohistidine--maltose phosphotransferase)
- Transferred entry: 2.7.11.1 (non-specific serine/threonine protein kinase)
- shikimate kinase. shikimate + ATP = 3-phosphoshikimate + ADP + H(+)
- streptomycin 6-kinase. streptomycin + ATP = streptomycin 6-phosphate + ADP + H(+)
- inosine kinase. inosine + ATP = IMP + ADP + H(+)
- deoxycytidine kinase. 2'-deoxycytidine + a ribonucleoside 5'-triphosphate = dCMP + a ribonucleoside 5'-diphosphate + H(+)
- Transferred entry: 2.7.1.21 (thymidine kinase)
- deoxyadenosine kinase. 2'-deoxyadenosine + ATP = dAMP + ADP + H(+)
- nucleoside phosphotransferase. a 2'-deoxyribonucleoside + a ribonucleoside 5'-phosphate = a ribonucleoside + a 2'-deoxyribonucleoside 5'-phosphate
- polynucleotide 5'-hydroxyl-kinase. a 5'-end dephospho-2'-deoxyribonucleoside-DNA + ATP = a 5'-end 5'-phospho-2'-deoxyribonucleoside-DNA + ADP + H(+)
- diphosphate--glycerol phosphotransferase. glycerol + diphosphate = glycerol 1-phosphate + phosphate + H(+)
- diphosphate--serine phosphotransferase. L-serine + diphosphate = O-phospho-L-serine + phosphate + H(+)
- hydroxylysine kinase. (5R)-5-hydroxy-L-lysine + GTP = (5R)-5-phosphooxy-L-lysine + GDP + H(+)
- ethanolamine kinase. ethanolamine + ATP = phosphoethanolamine + ADP + H(+)
- pseudouridine kinase. pseudouridine + ATP = psi-UMP + ADP + H(+)
- alkylglycerone kinase. O-alkylglycerone + ATP = a 1-O-alkylglycerone 3-phosphate + ADP + H(+)
- beta-glucoside kinase. D-cellobiose + ATP = 6-phospho-beta-D-glucosyl-(1->4)-D-glucose + ADP + H(+)
- NADH kinase. NADH + ATP = ADP + NADPH + H(+)
- streptomycin 3''-kinase. streptomycin + ATP = streptomycin 3''-phosphate + ADP + H(+)
- dihydrostreptomycin-6-phosphate 3'alpha-kinase. dihydrostreptomycin 6-phosphate + ATP = dihydrostreptomycin 3'alpha,6-bisphosphate + ADP + H(+)
- thiamine kinase. thiamine + ATP = thiamine phosphate + ADP + H(+)
- diphosphate--fructose-6-phosphate 1-phosphotransferase. beta-D-fructose 6-phosphate + diphosphate = beta-D-fructose 1,6-bisphosphate + phosphate + H(+)
- sphingosine kinase. a sphingoid base + ATP = a sphingoid 1-phosphate + ADP + H(+)
- 5-dehydro-2-deoxygluconokinase. 5-dehydro-2-deoxy-D-gluconate + ATP = 6-phospho-5-dehydro-2-deoxy-D-gluconate + ADP + H(+)
- alkylglycerol kinase. a 1-O-alkyl-sn-glycerol + ATP = a 1-O-alkyl-sn-glycero-3-phosphate + ADP + H(+)
- acylglycerol kinase. a monoacylglycerol + ATP = a monoacyl-sn-glycero-3-phosphate + ADP + H(+)
- kanamycin kinase. kanamycin A + ATP = kanamycin 3'-phosphate + ADP + H(+)
- Transferred entry: 2.7.1.86 (NADH kinase)
- Transferred entry: 2.7.11.14 (rhodopsin kinase)
- Deleted entry
- Transferred entry: 2.7.11.2 ([pyruvate dehydrogenase (acetyl-transferring)] kinase)
- S-methyl-5-thioribose kinase. 5-(methylsulfanyl)-D-ribose + ATP = 5-(methylsulfanyl)-alpha-D-ribose 1-phosphate + ADP + H(+)
- tagatose kinase. keto-D-tagatose + ATP = keto-D-tagatose 6-phosphate + ADP + H(+)
- hamamelose kinase. D-hamamelose + ATP = D-hamamelose 2'-phosphate + ADP + H(+)
- viomycin kinase. viomycin + ATP = O-phosphoviomycin + ADP + H(+)
- Transferred entry: 2.7.99.1 (triphosphate--protein phosphotransferase)
- 6-phosphofructo-2-kinase. beta-D-fructose 6-phosphate + ATP = beta-D-fructose 2,6-bisphosphate + ADP + H(+)
- glucose-1,6-bisphosphate synthase. (2R)-3-phospho-glyceroyl phosphate + alpha-D-glucose 1-phosphate = alpha-D-glucose 1,6-bisphosphate + (2R)-3-phosphoglycerate + H(+)
- diacylglycerol kinase (ATP). a 1,2-diacyl-sn-glycerol + ATP = a 1,2-diacyl-sn-glycero-3-phosphate + ADP + H(+)
- dolichol kinase. a di-trans,poly-cis-dolichol + CTP = a di-trans,poly-cis-dolichyl phosphate + CDP + H(+)
- Transferred entry: 2.7.11.31 ([hydroxymethylglutaryl-CoA reductase (NADPH)] kinase)
- Transferred entry: 2.7.11.3 (dephospho-[reductase kinase] kinase)
- Transferred entry: 2.7.11.27 (Transferred entry: 2.7.11.31)
- Transferred entry: 2.7.10.1 (receptor protein-tyrosine kinase) and 2.7.10.2 (non-specific protein-tyrosine kinase)
- deoxyguanosine kinase. 2'-deoxyguanosine + ATP = dGMP + ADP + H(+)
- AMP--thymidine kinase. thymidine + AMP = dTMP + adenosine
- Transferred entry: 2.7.11.4 ([3-methyl-2-oxobutanoate dehydrogenase (acetyl-transferring)] kinase)
- Transferred entry: 2.7.11.5 ([isocitrate dehydrogenase (NADP(+))] kinase)
- Transferred entry: 2.7.11.18 ([myosin light-chain] kinase)
- ADP--thymidine kinase. thymidine + ADP = dTMP + AMP + H(+)
- hygromycin-B 7''-O-kinase. hygromycin B + ATP = 7''-O-phosphohygromycin B + ADP + H(+)
- Transferred entry: 2.7.11.17 (calcium/calmodulin-dependent protein kinase)
- phosphoenolpyruvate--glycerone phosphotransferase. dihydroxyacetone + phosphoenolpyruvate = dihydroxyacetone phosphate + pyruvate
- xylitol kinase. xylitol + ATP = xylitol 5-phosphate + ADP + H(+)
- Transferred entry: 2.7.11.17 (calcium/calmodulin-dependent protein kinase)
- Transferred entry: 2.7.11.6 ([tyrosine 3-monooxygenase] kinase)
- Transferred entry: 2.7.11.14 (rhodopsin kinase)
- Transferred entry: 2.7.11.15 ([beta-adrenergic-receptor] kinase)
- inositol-trisphosphate 3-kinase. 1D-myo-inositol 1,4,5-trisphosphate + ATP = 1D-myo-inositol 1,3,4,5-tetrakisphosphate + ADP + H(+)
- Transferred entry: 2.7.11.27 (Transferred entry: 2.7.11.31)
- Transferred entry: 2.7.11.7 ([myosin heavy-chain] kinase)
- tetraacyldisaccharide 4'-kinase. a lipid A disaccharide + ATP = a lipid IVA + ADP + H(+)
- Transferred entry: 2.7.11.29 ([low-density-lipoprotein receptor] kinase)
- Transferred entry: 2.7.11.28 (tropomyosin kinase)
- Transferred entry: 2.7.1.134 (inositol-tetrakisphosphate 1-kinase)
- inositol-tetrakisphosphate 1-kinase. 1D-myo-inositol 3,4,5,6-tetrakisphosphate + ATP = 1D-myo-inositol 1,3,4,5,6-pentakisphosphate + ADP + H(+)
- Transferred entry: 2.7.11.26 ([tau protein] kinase)
- macrolide 2'-kinase. oleandomycin + ATP = oleandomycin 2'-O-phosphate + ADP + H(+)
- phosphatidylinositol 3-kinase. a 1,2-diacyl-sn-glycero-3-phospho-(1D-myo-inositol) + ATP = a 1,2-diacyl-sn-glycero-3-phospho-(1D-myo-inositol-3-phosphate) + ADP + H(+)
- ceramide kinase. an N-acylsphing-4-enine + ATP = an N-acylsphing-4-enine 1-phosphate + ADP + H(+)
- Transferred entry: 2.7.1.134 (inositol-tetrakisphosphate 1-kinase)
- inositol-tetrakisphosphate 5-kinase. 1D-myo-inositol 1,3,4,6-tetrakisphosphate + ATP = 1D-myo-inositol 1,3,4,5,6-pentakisphosphate + ADP + H(+)
- Transferred entry: 2.7.11.23 ([RNA-polymerase]-subunit kinase)
- glycerol-3-phosphate--glucose phosphotransferase. sn-glycerol 3-phosphate + D-glucose = D-glucose 6-phosphate + glycerol
- diphosphate-purine nucleoside kinase. diphosphate + a purine nucleoside = phosphate + a purine mononucleotide
- tagatose-6-phosphate kinase. D-tagatofuranose 6-phosphate + ATP = D-tagatofuranose 1,6-bisphosphate + ADP + H(+)
- deoxynucleoside kinase. a 2'-deoxyribonucleoside + ATP = a 2'-deoxyribonucleoside 5'-phosphate + ADP + H(+)
- ADP-specific phosphofructokinase. beta-D-fructose 6-phosphate + ADP = beta-D-fructose 1,6-bisphosphate + AMP + H(+)
- ADP-specific glucose/glucosamine kinase. (1) D-glucose + ADP = D-glucose 6-phosphate + AMP + H(+). (2) D-glucosamine + ADP = D-glucosamine 6-phosphate + AMP + H(+)
- 4-(cytidine 5'-diphospho)-2-C-methyl-D-erythritol kinase. 4-CDP-2-C-methyl-D-erythritol + ATP = 4-CDP-2-C-methyl-D-erythritol 2-phosphate + ADP + H(+)
- 1-phosphatidylinositol-5-phosphate 4-kinase. a 1,2-diacyl-sn-glycero-3-phospho-(1D-myo-inositol-5-phosphate) + ATP = a 1,2-diacyl-sn-glycero-3-phospho-(1D-myo-inositol-4,5-bisphosphate) + ADP + H(+)
- 1-phosphatidylinositol-3-phosphate 5-kinase. a 1,2-diacyl-sn-glycero-3-phospho-(1D-myo-inositol-3-phosphate) + ATP = a 1,2-diacyl-sn-glycero-3-phospho-(1D-myo-inositol-3,5-bisphosphate) + ADP + H(+)
- inositol-polyphosphate multikinase. 1D-myo-inositol 1,4,5-trisphosphate + 2 ATP = 1D-myo-inositol 1,3,4,5,6-pentakisphosphate + 2 ADP + 2 H(+)
- Transferred entry: 2.7.4.21 (inositol-hexakisphosphate 5-kinase)
- phosphatidylinositol-4,5-bisphosphate 3-kinase. a 1,2-diacyl-sn-glycero-3-phospho-(1D-myo-inositol-4,5-bisphosphate) + ATP = a 1,2-diacyl-sn-glycero-3-phospho-(1D-myo-inositol-3,4,5-trisphosphate) + ADP + H(+)
- phosphatidylinositol-4-phosphate 3-kinase. a 1,2-diacyl-sn-glycero-3-phospho-(1D-myo-inositol 4-phosphate) + ATP = a 1,2-diacyl-sn-glycero-3-phospho-(1D-myo-inositol-3,4-bisphosphate) + ADP + H(+)
- Transferred entry: 2.7.4.24 (diphosphoinositol-pentakisphosphate 1-kinase)
- adenosylcobinamide kinase. (1) adenosylcob(III)inamide + GTP = adenosylcob(III)inamide phosphate + GDP + H(+). (2) adenosylcob(III)inamide + ATP = adenosylcob(III)inamide phosphate + ADP + H(+)
- N-acetylgalactosamine kinase. N-acetyl-alpha-D-galactosamine + ATP = N-acetyl-alpha-D-galactosamine 1-phosphate + ADP + H(+)
- inositol-pentakisphosphate 2-kinase. 1D-myo-inositol 1,3,4,5,6-pentakisphosphate + ATP = 1D-myo-inositol hexakisphosphate + ADP + H(+)
- inositol-1,3,4-trisphosphate 5/6-kinase. (1) 1D-myo-inositol 1,3,4-trisphosphate + ATP = 1D-myo-inositol 1,3,4,5-tetrakisphosphate + ADP + H(+). (2) 1D-myo-inositol 1,3,4-trisphosphate + ATP = 1D-myo-inositol 1,3,4,6-tetrakisphosphate + ADP + H(+)
- 2'-phosphotransferase. 2'-phospho-[ligated tRNA] + NAD(+) = mature tRNA + ADP-alpha-D-ribose 1'',2''-cyclic phosphate + nicotinamide
- CTP-dependent riboflavin kinase. riboflavin + CTP = CDP + FMN + H(+)
- N-acetylhexosamine 1-kinase. N-acetyl-D-hexosamine + ATP = N-acetyl-alpha-D-hexosamine 1-phosphate + ADP + H(+)
- hygromycin B 4-O-kinase. hygromycin B + ATP = 4-O-phosphohygromycin B + ADP + H(+)
- O-phosphoseryl-tRNA(Sec) kinase. L-seryl-tRNA(Sec) + ATP = O-phospho-L-seryl-tRNA(Sec) + ADP
- glycerate 2-kinase. (R)-glycerate + ATP = (2R)-2-phosphoglycerate + ADP + H(+)
- 3-deoxy-D-manno-octulosonic acid kinase. alpha-Kdo-(2->6)-lipid IVA (E. coli) + ATP = 4-O-phospho-alpha-Kdo-(2->6)-lipid IVA (E. coli) + ADP + H(+)
- D-glycero-beta-D-manno-heptose-7-phosphate kinase. D-glycero-beta-D-manno-heptose 7-phosphate + ATP = D-glycero-beta-D-manno-heptose 1,7-bisphosphate + ADP + H(+)
- D-glycero-alpha-D-manno-heptose-7-phosphate kinase. D-glycero-alpha-D-manno-heptose 7-phosphate + ATP = D-glycero-alpha-D-manno-heptose 1,7-bisphosphate + ADP + H(+)
- pantoate kinase. (R)-pantoate + ATP = (R)-4-phosphopantoate + ADP + H(+)
- anhydro-N-acetylmuramic acid kinase. 1,6-anhydro-N-acetyl-beta-muramate + ATP + H2O = N-acetyl-D-muramate 6-phosphate + ADP + H(+)
- protein-fructosamine 3-kinase. N(6)-(D-fructosyl)-L-lysyl-[protein] + ATP = N(6)-(3-O-phospho-D-fructosyl)-L-lysyl-[protein] + ADP + H(+)
- protein-ribulosamine 3-kinase. N(6)-D-ribulosyl-L-lysyl-[protein] + ATP = N(6)-(3-O-phospho-D-ribulosyl)-L-lysyl-[protein] + ADP + H(+)
- nicotinate riboside kinase. beta-D-ribosylnicotinate + ATP = nicotinate beta-D-ribonucleotide + ADP + H(+)
- diacylglycerol kinase (CTP). a 1,2-diacyl-sn-glycerol + CTP = a 1,2-diacyl-sn-glycero-3-phosphate + CDP + H(+)
- maltokinase. D-maltose + ATP = alpha-maltose 1-phosphate + ADP + H(+)
- UDP-N-acetylglucosamine kinase. UDP-N-acetyl-alpha-D-glucosamine + ATP = UDP-N-acetyl-alpha-D-glucosamine 3'-phosphate + ADP + H(+)
- L-threonine kinase. L-threonine + ATP = O-phospho-L-threonine + ADP + H(+)
- 2-dehydro-3-deoxyglucono/galactono-kinase. (1) 2-dehydro-3-deoxy-D-gluconate + ATP = 2-dehydro-3-deoxy-6-phospho-D-gluconate + ADP + H(+). (2) 2-dehydro-3-deoxy-D-galactonate + ATP = 2-dehydro-3-deoxy-6-phospho-D-galactonate + ADP + H(+)
- kanosamine kinase. kanosamine + ATP = D-kanosamine 6-phosphate + ADP + H(+)
- FAD:protein FMN transferase. L-threonyl-[protein] + FAD = FMN-L-threonyl-[protein] + AMP + H(+)
- polymannosyl GlcNAc-diphospho-ditrans,octacis-undecaprenol kinase. alpha-D-Man-(1->2)-alpha-D-Man-(1->2)-[alpha-D-Man-(1->3)-alpha-D-Man-(1->3)-alpha-D-Man-(1->2)-alpha-D-Man-(1->2)](n)-alpha-D-Man-(1->3)-alpha-D-Man-(1->3)-alpha-D-Man-(1->3)-alpha-D-GlcNAc-di-trans,octa-cis-undecaprenyl diphosphate + ATP = 3-O-phospho-alpha-D-Man-(1->2)-alpha-D-Man-(1->2)-[alpha-D-Man-(1->3)-alpha-D-Man-(1->3)-alpha-D-Man-(1->2)-alpha-D-Man-(1->2)](n)-alpha-D-Man-(1->3)-alpha-D-Man-(1->3)-alpha-D-Man-(1->3)-alpha-D-GlcNAc-di-trans,octa-cis-undecaprenyl diphosphate + ADP + H(+)
- phytol kinase. phytol + CTP = phytyl phosphate + CDP + H(+)
- glycoprotein-mannosyl O(6)-kinase. 3-O-[beta-D-GalNAc-(1->3)-beta-D-GlcNAc-(1->4)-alpha-D-Man]-L-Thr-[protein] + ATP = 3-O-[beta-D-GalNAc-(1->3)-beta-D-GlcNAc-(1->4)-(O-6-P-alpha-D-Man)]-Thr-[protein] + ADP + H(+)
- sulfofructose kinase. 6-deoxy-6-sulfo-D-fructose + ATP = 6-deoxy-6-sulfo-D-fructose 1-phosphate + ADP + H(+)
- mevalonate 3-kinase. (R)-mevalonate + ATP = (R)-3-phosphomevalonate + ADP + H(+)
- mevalonate-3-phosphate 5-kinase. (R)-3-phosphomevalonate + ATP = (R)-3,5-bisphosphomevalonate + ADP + H(+)
- acarbose 7(IV)-phosphotransferase. acarbose + ATP = acarbose 7(IV)-phosphate + ADP + H(+)
- 2-epi-5-epi-valiolone 7-kinase. 2-epi-5-epi-valiolone + ATP = 2-epi-5-epi-valiolone 7-phosphate + ADP + H(+)
- autoinducer-2 kinase. (S)-4,5-dihydroxypentane-2,3-dione + ATP = (2S)-2-hydroxy-3,4-dioxopentyl phosphate + ADP + H(+)
- aminoglycoside 2''-phosphotransferase. a gentamycin + GTP = a gentamycin 2''-phosphate + GDP + H(+)
- protein-N(pi)-phosphohistidine--D-mannose phosphotransferase. D-mannose(out) + N(pros)-phospho-L-histidyl-[protein] = D-mannose 6-phosphate(in) + L-histidyl-[protein]
- protein-N(pi)-phosphohistidine--N-acetylmuramate phosphotransferase. N-acetyl-beta-D-muramate(out) + N(pros)-phospho-L-histidyl-[protein] = N-acetyl-beta-D-muramate 6-phosphate(in) + L-histidyl-[protein]
- protein-N(pi)-phosphohistidine--N-acetyl-D-glucosamine phosphotransferase. N(pros)-phospho-L-histidyl-[protein] + N-acetyl-D-glucosamine(out) = N-acetyl-D-glucosamine 6-phosphate(in) + L-histidyl-[protein]
- protein-N(pi)-phosphohistidine--L-ascorbate phosphotransferase. N(pros)-phospho-L-histidyl-[protein] + L-ascorbate(out) = L-ascorbate 6-phosphate(in) + L-histidyl-[protein]
- protein-N(pi)-phosphohistidine--2-O-alpha-mannosyl-D-glycerate phosphotransferase. (2R)-2-O-(alpha-D-mannosyl)-glycerate(out) + N(pros)-phospho-L-histidyl-[protein] = (2R)-2-O-(6-phospho-alpha-D-mannosyl)-glycerate(in) + L-histidyl-[protein]
- protein-N(pi)-phosphohistidine--N,N'-diacetylchitobiose phosphotransferase. N,N'-diacetylchitobiose(out) + N(pros)-phospho-L-histidyl-[protein] = diacetylchitobiose-6'-phosphate(in) + L-histidyl-[protein]
- protein-N(pi)-phosphohistidine--D-mannitol phosphotransferase. D-mannitol(out) + N(pros)-phospho-L-histidyl-[protein] = D-mannitol 1-phosphate(in) + L-histidyl-[protein]
- protein-N(pi)-phosphohistidine--D-sorbitol phosphotransferase. D-sorbitol(out) + N(pros)-phospho-L-histidyl-[protein] = D-sorbitol 6-phosphate(in) + L-histidyl-[protein]
- protein-N(pi)-phosphohistidine--D-glucose phosphotransferase. N(pros)-phospho-L-histidyl-[protein] + D-glucose(out) = D-glucose 6-phosphate(in) + L-histidyl-[protein]
- protein-N(pi)-phosphohistidine--galactitol phosphotransferase. galactitol(out) + N(pros)-phospho-L-histidyl-[protein] = galactitol 1-phosphate(in) + L-histidyl-[protein]
- protein-N(pi)-phosphohistidine--trehalose phosphotransferase. alpha,alpha-trehalose(out) + N(pros)-phospho-L-histidyl-[protein] = alpha,alpha-trehalose 6-phosphate(in) + L-histidyl-[protein]
- protein-N(pi)-phosphohistidine--D-fructose phosphotransferase. D-fructose(out) + N(pros)-phospho-L-histidyl-[protein] = D-fructose 1-phosphate(in) + L-histidyl-[protein]
- protein-N(pi)-phosphohistidine--D-glucosaminate phosphotransferase. 2-amino-2-deoxy-D-gluconate(out) + N(pros)-phospho-L-histidyl-[protein] = 2-amino-2-deoxy-D-gluconate 6-phosphate(in) + L-histidyl-[protein]
- protein-N(pi)-phosphohistidine--D-galactose phosphotransferase. N(pros)-phospho-L-histidyl-[protein] + D-galactose(out) = D-galactose 6-phosphate(in) + L-histidyl-[protein]
- protein-N(pi)-phosphohistidine--D-cellobiose phosphotransferase. D-cellobiose(out) + N(pros)-phospho-L-histidyl-[protein] = 6-phospho-beta-D-glucosyl-(1->4)-D-glucose(in) + L-histidyl-[protein]
- protein-N(pi)-phosphohistidine--L-sorbose phosphotransferase. keto-L-sorbose(out) + N(pros)-phospho-L-histidyl-[protein] = L-sorbose 1-phosphate(in) + L-histidyl-[protein]
- protein-N(pi)-phosphohistidine--lactose phosphotransferase. lactose(out) + N(pros)-phospho-L-histidyl-[protein] = lactose 6-phosphate(in) + L-histidyl-[protein]
- protein-N(pi)-phosphohistidine--maltose phosphotransferase. D-maltose(out) + N(pros)-phospho-L-histidyl-[protein] = alpha-maltose 6'-phosphate(in) + L-histidyl-[protein]
- L-erythrulose 1-kinase. L-erythrulose + ATP = L-erythrulose 1-phosphate + ADP + H(+)
- D-erythrulose 4-kinase. D-erythrulose + ATP = D-erythrulose 4-phosphate + ADP + H(+)
- protein-N(pi)-phosphohistidine--sucrose phosphotransferase. N(pros)-phospho-L-histidyl-[protein](out) + sucrose = sucrose 6(G)-phosphate(in) + L-histidyl-[protein]
- alpha-D-ribose-1-phosphate 5-kinase (ADP). alpha-D-ribose 1-phosphate + ADP = alpha-D-ribose 1,5-bisphosphate + AMP + H(+)
- cytidine kinase. cytidine + ATP = CMP + ADP + H(+)
- C7-cyclitol 7-kinase. (1) valienone + ATP = valienone 7-phosphate + ADP + H(+). (2) validone + ATP = validone 7-phosphate + ADP + H(+)
- erythritol kinase (D-erythritol 1-phosphate-forming). erythritol + ATP = D-erythritol 1-phosphate + ADP + H(+)
- farnesol kinase. (2E,6E)-farnesol + CTP = (2E,6E)-farnesyl phosphate + CDP + H(+)
- 3-dehydrotetronate 4-kinase. (1) 3-dehydro-L-erythronate + ATP = 3-dehydro-4-O-phospho-L-erythronate + ADP + H(+). (2) 3-dehydro-D-erythronate + ATP = 3-dehydro-4-O-phospho-D-erythronate + ADP + H(+)
- fructoselysine 6-kinase. N(6)-(D-fructosyl)-L-lysine + ATP = N(6)-(6-phospho-D-fructosyl)-L-lysine + ADP + H(+)
- D-threonate 4-kinase. D-threonate + ATP = 4-O-phospho-D-threonate + ADP + H(+)
- D-erythronate 4-kinase. D-erythronate + ATP = 4-phospho-D-erythronate + ADP + H(+)
- N-acetylmuramate 1-kinase. N-acetyl-D-muramate + ATP = N-acetyl-alpha-D-muramate 1-phosphate + ADP + H(+)
- 4-hydroxytryptamine kinase. 4-hydroxytryptamine + ATP = norbaeocystin + ADP + H(+)
- aminoimidazole riboside kinase. 5-amino-1-(beta-D-ribosyl)imidazole + ATP = 5-amino-1-(5-phospho-beta-D-ribosyl)imidazole + ADP + H(+)
- cytidine diphosphoramidate kinase. cytidine 5'-diphosphoramidate + ATP = cytidine 3'-phospho-5'-diphosphoramidate + ADP + H(+)
- L-serine kinase (ATP). L-serine + ATP = O-phospho-L-serine + ADP + H(+)
- L-serine kinase (ADP). L-serine + ADP = O-phospho-L-serine + AMP + H(+)
- inositol phosphorylceramide synthase. an N-(2R-hydroxy-very-long-chain fatty acyl)-(R)-4-hydroxysphingoid base + a 1,2-diacyl-sn-glycero-3-phospho-(1D-myo-inositol) = a 1D-myo-inositol-1-phospho-N-[(R)-2-hydroxy-very-long-chain fatty acyl]-(R)-4-hydroxysphingoid base + a 1,2-diacyl-sn-glycerol
- mannosyl-inositol-phosphoceramide inositolphosphotransferase. an alpha-D-mannosyl-(1<->6)-1D-myo-inositol-1-phospho-N-[(R)-2-hydroxy-very-long-chain fatty acyl]-(R)-4-hydroxysphingoid base + a 1,2-diacyl-sn-glycero-3-phospho-(1D-myo-inositol) = an alpha-D-mannosyl-6-(1D-myo-inositol phospho)-(1<->6)-1D-myo-inositol-1-phospho-N-[(R)-2-hydroxy-very-long-chain fatty acyl]-(R)-4-hydroxysphingoid base + a 1,2-diacyl-sn-glycerol
- deoxyribokinase. 2-deoxy-D-ribose + ATP = 2-deoxy-D-ribose 5-phosphate + ADP + H(+)
- amicoumacin kinase. amicoumacin A + ATP = amicoumacin A 2-phosphate + ADP + H(+)
- 3-oxoisoapionate kinase. 3-oxoisoapionate + ATP = 3-oxoisoapionate 4-phosphate + ADP + H(+)
- levoglucosan kinase. levoglucosan + ATP + H2O = D-glucose 6-phosphate + ADP + H(+)
- apulose kinase. apulose + ATP = apulose 4-phosphate + ADP + H(+)
- D-tagatose-1-phosphate kinase. alpha-D-tagatopyranose 1-phosphate + ATP = D-tagatofuranose 1,6-bisphosphate + ADP + H(+)
- lipopolysaccharide core heptose(I) kinase. an L-alpha-D-Hep-(1->3)-L-alpha-D-Hep-(1->5)-[alpha-Kdo-(2->4)]-alpha-Kdo-(2->6)-lipid A + ATP = an L-alpha-D-Hep-(1->3)-4-O-phospho-L-alpha-D-Hep-(1->5)-[alpha-Kdo-(2->4)]-alpha-Kdo-(2->6)-lipid A + ADP + H(+)
- NAD(+) 3'-kinase. NAD(+) + ATP = 3'-NADP(+) + ADP + H(+)
- GTP-dependent dephospho-CoA kinase. 3'-dephospho-CoA + GTP = GDP + CoA + H(+)
- phenol phosphorylase. phenol + ATP + H2O = phenyl phosphate + AMP + phosphate + 2 H(+)
- alpha-D-ribose-1-phosphate 5-kinase (ATP). alpha-D-ribose 1-phosphate + ATP = alpha-D-ribose 1,5-bisphosphate + ADP + H(+)
- Transferred entry: 2.7.1.170 (anhydro-N-acetylmuramic acid kinase)
- Transferred entry: 2.7.1.161 (CTP-dependent riboflavin kinase)
- Transferred entry: 2.7.1.164 (O-phosphoseryl-tRNA(Sec) kinase)
- Transferred entry: 2.7.1.173 (nicotinate riboside kinase)
- Transferred entry: 2.7.1.174 (diacylglycerol kinase (CTP))
- Transferred entry: 2.7.1.163 (hygromycin B 4-O-kinase)
- Transferred entry: 2.7.1.176 (UDP-N-acetylglucosamine kinase)
- Transferred entry: 2.7.1.175 (maltokinase)

These make up enzyme class EC 2.7.1.-: Transferases > Transferring phosphorus-containing groups > Phosphotransferases with an alcohol group as acceptor.
